Reaction: S-Adenosyl-L-methionine + C30 Botryococcene <=> S-Adenosyl-L-homocysteine + 3-Methyl-1,2-didehydro-2,3-dihydrobotryococcene
KEGG reaction R10195

## Equation
S-Adenosyl-L-methionine + C30 Botryococcene <=> S-Adenosyl-L-homocysteine + 3-Methyl-1,2-didehydro-2,3-dihydrobotryococcene

## Compounds
- S-Adenosyl-L-methionine (C00019, C15H22N6O5S)
- S-Adenosyl-L-homocysteine (C00021, C14H20N6O5S)
- C30 Botryococcene (C20432, C30H50)
- 3-Methyl-1,2-didehydro-2,3-dihydrobotryococcene (C20433, C31H52)

## Substrate-product pairs
- S-Adenosyl-L-methionine / S-Adenosyl-L-homocysteine (RC00003)
- C30 Botryococcene / 3-Methyl-1,2-didehydro-2,3-dihydrobotryococcene (RC02680)

## Enzymes
- botryococcene C-methyltransferase (EC 2.1.1.263)

## Comment
- the first step of two-step reaction (see R10199, R10195+R10196)

## Cross-references
- RHEA: 34662
